Thiophanate-methyl: biotransformation pathway (enviPath, EAWAG-SOIL)

Under aerobic conditions, thiophanate-methyl was rapidly degraded, with a half-life between less than a day and three days. Thiophanate-methyl was mineralised to a small extent. Eight metabolites were identified of which Carbendazim (MBC), 2-AB and CM-0237 (M2) were accounted as major metabolites. Carbendazim was further degraded with a half-life between 10 and 40 days. 2-AB, which was formed out of the minor metabolite DX-105, was faster degraded with a half-life between 5 and 25 days. The evaluation of one other metabolite, namely CM-0237 (M2), showed that it was even slower degraded with a half-life between 50 and 90 days. Carbendazim (MBC), one of the major products of thiophanate-methyl, is also a very active ingredient itself and was evaluated by an own dossier. Metabolites that are not drawn as part of the pathway, have been observed in degradation studies but have not been included in any suggested pathways.